Pathway: riboflavin biosynthesis
Organism: Bacillus velezensis (strain DSM 23117 / BGSC 10A6 / LMG 26770 / FZB42) (Bacillus amyloliquefaciens subsp. plantarum)

Class: Cofactor biosynthesis

Sub-pathway: 2-hydroxy-3-oxobutyl phosphate from D-ribulose 5-phosphate
Step 1 of 1: Riboflavin biosynthesis protein RibBA, gene ribBA (RBAM_021400), UniProt A7Z675, EC 4.1.99.12, 3.5.4.25
  D-ribulose 5-phosphate = (2S)-2-hydroxy-3-oxobutyl phosphate + formate + H(+) [RHEA:18457]
  GTP + 4 H2O = 2,5-diamino-6-hydroxy-4-(5-phosphoribosylamino)-pyrimidine + formate + 2 phosphate + 3 H(+) [RHEA:23704]
  Cofactors: Mg(2+), Mn(2+), Zn(2+)
  Evidence for the pathway: by sequence model

Sub-pathway: 5-amino-6-(D-ribitylamino)uracil from GTP
Step 1 of 4: Riboflavin biosynthesis protein RibBA, gene ribBA (RBAM_021400), UniProt A7Z675, EC 4.1.99.12, 3.5.4.25
  D-ribulose 5-phosphate = (2S)-2-hydroxy-3-oxobutyl phosphate + formate + H(+) [RHEA:18457]
  GTP + 4 H2O = 2,5-diamino-6-hydroxy-4-(5-phosphoribosylamino)-pyrimidine + formate + 2 phosphate + 3 H(+) [RHEA:23704]
  Cofactors: Mg(2+), Mn(2+), Zn(2+)
  Function: Catalyzes the conversion of D-ribulose 5-phosphate to formate and 3,4-dihydroxy-2-butanone 4-phosphate.
  Function: Catalyzes the conversion of GTP to 2,5-diamino-6-ribosylamino-4(3H)-pyrimidinone 5'-phosphate (DARP), formate and pyrophosphate.
  Evidence for the pathway: by sequence model

Sub-pathway: riboflavin from 2-hydroxy-3-oxobutyl phosphate and 5-amino-6-(D-ribitylamino)uracil
Step 1 of 2: 6,7-dimethyl-8-ribityllumazine synthase, gene ribH (RBAM_021390), UniProt A7Z674, EC 2.5.1.78
  (2S)-2-hydroxy-3-oxobutyl phosphate + 5-amino-6-(D-ribitylamino)uracil = 6,7-dimethyl-8-(1-D-ribityl)lumazine + phosphate + 2 H2O + H(+) [RHEA:26152]
  Function: Catalyzes the formation of 6,7-dimethyl-8-ribityllumazine by condensation of 5-amino-6-(D-ribitylamino)uracil with 3,4-dihydroxy-2-butanone 4-phosphate. This is the penultimate step in the biosynthesis of riboflavin.
  Evidence for the pathway: by sequence model
